# dimethylallyl-diphosphate:isopentenyl-diphosphate cistransferase (adding 2 isopentenyl units)
KEGG reaction R09633

## Equation
Dimethylallyl diphosphate + 2 Isopentenyl diphosphate <=> 2 Diphosphate + 2-cis,6-cis-Farnesyl diphosphate

## Compounds
Diphosphate (C00013, H4P2O7)
Isopentenyl diphosphate (C00129, C5H12O7P2)
Dimethylallyl diphosphate (C00235, C5H12O7P2)
2-cis,6-cis-Farnesyl diphosphate (C19760, C15H28O7P2)

## Substrate-product pairs
Isopentenyl diphosphate / 2-cis,6-cis-Farnesyl diphosphate (RC00279)

## Pathways
Terpenoid backbone biosynthesis (map00900)
Biosynthesis of secondary metabolites (map01110)

## Enzymes
(2Z,6Z)-farnesyl diphosphate synthase (EC 2.5.1.92)

## Orthologs
(2Z,6Z)-farnesyl diphosphate synthase (ZFPS, K15887)

## Comment
two-step reaction (see R01659+R12638)

## Cross-references
RHEA: 27813
